Mechanobiology of TGFB Signaling in the Skeleton
Mechanobiology of TGFβ Signaling in the Skeleton. Joanna P. Rys, et al. Matrix Biol. ;52-54:413-425. PMC4875828, F1

Cytoskeletal tension is dependent on many factors, including the material properties of the ECM (e.g. elastic modulus). In turn, cytoskeletal tension regulates the TGFβ pathway at several hierarchical levels, playing a role in TGFβ mRNA and protein expression and ligand activation; in receptor spatial organization and multimerization; in the choice among canonical Smad2/3 and non-canonical effectors; and in expression and function of lineage-specific transcription factors. These transcription factors bind to promoters of TGFβ-regulated lineage-specific ECM proteins which, through mechanisms that remain unclear, define the material properties of the ECM.

Automatic matches of the figure's words to Homo sapiens gene names (unchecked): SMAD5, SMAD1, RHOA, SMAD2, SMAD3, SOX9, RUNX2
